RHEA:42464: biphenyl-2,2',3-triol + O2 = 2-hydroxy-6-(2-hydroxyphenyl)-6-oxo-cis,cis-hexa-2,4-dienoate + 2 H(+)

Participants:
- biphenyl-2,2',3-triol: CHEBI:28517; formula C12H10O3, charge 0; SMILES Oc1ccccc1-c1cccc(O)c1O
- O2 [dioxygen]: CHEBI:15379; formula O2, charge 0; SMILES O=O
- 2-hydroxy-6-(2-hydroxyphenyl)-6-oxo-cis,cis-hexa-2,4-dienoate [2-hydroxy-6-(2-oxidophenyl)-6-oxo-cis,cis-hexa-2,4-dienoate(2−)]: CHEBI:79172; formula C12H8O5, charge -2; SMILES O=C([O-])/C(O)=C\C=C/C(=O)c1ccccc1[O-]
- 2 x H(+) [hydron]: CHEBI:15378; formula H, charge 1; SMILES [H+]
Reaction SMILES (left to right): OC1=CC=CC=C1C1=CC=CC(O)=C1O.O=O>>O=C(/C=C\C=C(\O)C(=O)[O-])C1=CC=CC=C1[O-].[H+].[H+]
Status: approved, chemically balanced.
Cross-references: MetaCyc R607-RXN; KEGG R05411
Comment: Reaction catalysed by 2,2',3-trihydroxybiphenyl dioxygenase (EC 1.13.11.-)

Literature: PMID:8226678
